Pathway figure: Physiological functions and regulation of the cyclin D-CDK4/6 complex
Paper: CDK4/6 inhibitors: a novel strategy for tumor radiosensitization. Yilan Yang, et al. J Exp Clin Cancer Res. 2020;39:188. PMC7490904, Fig. 1
Candidate Homo sapiens genes, from OCR of the figure and alias matching: CDK6, CDK4, TSC2, CDK2

Caption: Physiological functions and regulation of the cyclin D-CDK4/6 complex. Cyclin D-CDK4/6 complex facilitates G1-S transition. In the early G1 phase, mitogenic signals stimulate the accumulation of D-type cyclins and induce the formation of the cyclin D-CDK4/6 complex, which phosphorylates RB. Once hypophosphorylated, RB is prepared for hyperphosphorylation by the increased levels of the cyclin E-CDK2 complex. The transcription factor E2F is released from the RB-E2F complex due to the lack of the inhibitory effects of RB, enabling cells to proceed into S phase. Cyclin D-CDK4/6 activity is also regulated by mTORC1 and Ink4 family proteins. The PI3K and RAS pathway phosphorylate TSC2 to enhance mTORC1 activity, thus increasing cyclin D1 levels. Conversely, Ink4 family proteins inactivate the kinase to block cell cycle progression
